EC 2.3.3.8: ATP citrate synthase (BRENDA) (part 2 of 4)
Reaction: ADP + phosphate + acetyl-CoA + oxaloacetate = ATP + citrate + CoA

Fatland, B.L.; Ke, J.; Anderson, M.D.; Mentzen, W.I.; Cui, L.W.; Allred, C.C.; Johnston, J.L.; Nikolau, B.J.; Wurtele, E.S. Molecular characterization of a heteromeric ATP-citrate lyase that generates cytosolic acetyl-coenzyme A in Arabidopsis (2002), Plant Physiol., 130, 740-756.
Organisms: Arabidopsis sp., Pisum sativum
Natural substrates and products: ATP + citrate + CoA -> ADP + phosphate + acetyl-CoA + oxaloacetate [Pisum sativum]; ATP + citrate + CoA -> ADP + phosphate + acetyl-CoA + oxaloacetate (enzyme generates cytosolic acetyl-CoA) [Arabidopsis sp.]
Substrates and products: ATP + citrate + CoA -> ADP + phosphate + acetyl-CoA + oxaloacetate [Arabidopsis sp.]
Source tissue: seedling [Pisum sativum]
Subunits: octamer (4 * 45000 + 4 * 65000, SDS-PAGE) [Arabidopsis sp.]
Molecular weight: 45000 Da (4 * 45000 + 4 * 65000, SDS-PAGE) [Arabidopsis sp.]; 65000 Da (4 * 45000 + 4 * 65000, SDS-PAGE) [Arabidopsis sp.]; 470000 Da (gel filtration) [Pisum sativum]; 500000 Da (gel filtration) [Arabidopsis sp.]
Cloning: expression in Saccharomyces cerevisiae [Arabidopsis sp.]

Rangasamy, D.; Ratledge, C. Genetic enhancement of fatty acid synthesis by targeting rat liver ATP:citrate lyase into plastids of tobacco (2000), Plant Physiol., 122, 1231-1238.
Organisms: Rattus norvegicus
Natural substrates and products: ATP + citrate + CoA -> ADP + phosphate + acetyl-CoA + oxaloacetate (key enzyme for lipid accumulation)
Substrates and products: ATP + citrate + CoA -> ADP + phosphate + acetyl-CoA + oxaloacetate
Source tissue: liver
Cloning: a gene encoding a fusion protein of rat liver ATP:citrate lyase with the transit peptide for the small subunit of ribulose bisphosphate carboxylase is constructed and introduced into the genome of tobacco

Rangasamy, D.; Ratledge, C. Compartmentation of ATP:citrate lyase in plants (2000), Plant Physiol., 122, 1225-1230.
Organisms: Brassica napus, Nicotiana tabacum, Pisum sativum, Spinacia oleracea
Natural substrates and products: ATP + citrate + CoA -> ADP + phosphate + acetyl-CoA + oxaloacetate (the cytosolic enzyme may provide acetyl-coenzyme A for the mevalonate pathway or fatty acid elongation) [Spinacia oleracea, Pisum sativum, Nicotiana tabacum, Brassica napus]; ATP + citrate + CoA -> ADP + phosphate + acetyl-CoA + oxaloacetate (the plastidic enzyme is proposed to function for the supply of acetyl-coenzyme A for lipid biosynthesis de novo) [Spinacia oleracea, Brassica napus]
Substrates and products: ATP + citrate + CoA -> ADP + phosphate + acetyl-CoA + oxaloacetate [Spinacia oleracea, Pisum sativum, Nicotiana tabacum, Brassica napus]
Localisation: cytosol (enzyme is mainly cytosolic) [Spinacia oleracea, Pisum sativum, Nicotiana tabacum, Brassica napus]; plastid (predominantly localized in plastids) [Spinacia oleracea, Brassica napus]
Source tissue: leaf (young) [Spinacia oleracea, Pisum sativum, Nicotiana tabacum, Brassica napus]
Subunits: x * 120000, SDS-PAGE [Spinacia oleracea, Brassica napus]
Molecular weight: 120000 Da (x * 120000, SDS-PAGE) [Spinacia oleracea, Brassica napus]

Kanao, T.; Fukui, T.; Atomi, H.; Imanaka, T. Kinetic and biochemical analyses on the reaction mechanism of a bacterial ATP-citrate lyase (2002), Eur. J. Biochem., 269, 3409-3416.
Organisms: Chlorobium limicola
Reaction and mechanism: ADP + phosphate + acetyl-CoA + oxaloacetate = ATP + citrate + CoA (ordered mechanism where the phosphate group of ATP is first covalently bound to the His273 catalytic residue, and subsequently transferred to the citrate molecule to form citryl phosphate)
Natural substrates and products: ATP + citrate + CoA => ADP + phosphate + acetyl-CoA + oxaloacetate (enzyme regulates both the direction and carbon flux of the carbon dioxide-fixing reductive tricarboxylic acid cycle)
Substrates and products: ATP + citrate + CoA => ADP + phosphate + acetyl-CoA + oxaloacetate (the first step of the reaction is reversible); dATP + citrate + CoA -> dADP + phosphate + acetyl-CoA + oxaloacetate (40% of the activity with ATP)
Inhibitors (-): ADP (competitive inhibitor of ATP)
Ki: 0.037 mM for ADP
KM: a strong negative cooperativity is observed with respect to citrate binding; 0.21 mM for ATP
Variants: H274A (mutation abolishes both the catalytic activity and phosphorylation of the enzyme by ATP)
Cloning: expression in Escherichia coli
Purification: recombinant enzyme

Kanao, T.; Fukui, T.; Atomi, H.; Imanaka, T. ATP-citrate lyase from the green sulfur bacterium Chlorobium limicola is a heteromeric enzyme composed of two distinct gene products (2001), Eur. J. Biochem., 268, 1670-1678.
Organisms: Chlorobium limicola
Protein: aclB (Q9AQH6) (gene acLB, beta-subunit; subunit ORF1, product of gene acLB, both subunits ORF1 and ORF2 are essential for enzyme activity)
Substrates and products: ATP + citrate + CoA -> ADP + phosphate + acetyl-CoA + oxaloacetate; dATP may substitute for ATP, no substrate: malate, isocitrate, succinate, acetate
Metals and ions: Mg2+ (required); Mn2+ (may substitue for Mg2+)
Inhibitors (-): ADP; oxaloacetate
Subunits: x * 43675 + y * 65535, calculated, x * 40000 + x * 65000, SDS-PAGE; N-terminal amino acid sequence
Molecular weight: 40000 Da (x * 43675 + y * 65535, calculated, x * 40000 + x * 65000, SDS-PAGE); 43675 Da (x * 43675 + y * 65535, calculated, x * 40000 + x * 65000, SDS-PAGE); 65000 Da (x * 43675 + y * 65535, calculated, x * 40000 + x * 65000, SDS-PAGE); 65535 Da (x * 43675 + y * 65535, calculated, x * 40000 + x * 65000, SDS-PAGE); 532000-557000 Da (gel filtration)
pH optimum: 8-8.5 (maximum activity)
pH range: 6-8.5 (more than 80% of maximum activity within this range)
Temperature range: 30-35 °C
Purification: partial purification from Chlorobium limicola, complete purification after expression in Escherichia coli

Tosukhowong, P.; Tungsanga, K.; Phongudom, S.; Sriboonlue, P. Effects of potassium-magnesium citrate supplementation on cytosolic ATP citrate lyase and mitochondrial aconitase activity in leukocytes: a window on renal citrate metabolism (2005), Int. J. Urol., 12, 140-144.
Organisms: Homo sapiens
Protein: male renal stone patients, supplementary diet with potassium-magnesium citrate
Application: medicine (supplementary diet with potassium-magnesium citrate for male renal stone patients results in significant decrease in enzyme and m-aconitase activity in urinary leukocytes, inversely correlated with an increase in urinary excretion of both potassium and citrate)

Michno, A.; Skibowska, A.; Raszeja-Specht, A.; Cwikowska, J.; Szutowicz, A. The role of adenosine triphosphate citrate lyase in the metabolism of acetyl coenzyme a and function of blood platelets in diabetes mellitus (2004), Metabolism, 53, 66-72.
Organisms: Homo sapiens
Protein: patients suffering diabetes
Application: medicine (diabetic patients in resting conditions and after activation with thrombin, show higher enzyme activity than controls, accompanied by increased pyruvate dehydrogenase activity, acetyl-CoA content, and thrombin-evoked malonyl dialdehyde synthesis. Activation of diabetic platelets causes 2 times greater release of acetyl-CoA from their mitochondria than in controls)

Ma, Y.; Jakowitsch, J.; Maier, T.L.; Bayer, M.G.; Muller, N.E.; Schenk, H.E.; Loffelhardt, W. ATP citrate lyase in the glaucocystophyte alga Cyanophora paradoxa is a cytosolic enzyme: characterisation of the gene for the large subunit at the cDNA and genomic levels (2001), Mol. Genet. Genomics, 266, 231-238.
Organisms: Cyanophora paradoxa
Protein: acly (Q9XGL5) (large subunit of enzyme; expression on Escherichia coli)
Localisation: cytosol; no activity in plastid
Subunits: x * 66000, SDS-PAGE
Molecular weight: 66000 Da (x * 66000, SDS-PAGE)

Fatland, B.L.; Nikolau, B.J.; Wurtele, E.S. Reverse genetic characterization of cytosolic acetyl-CoA generation by ATP-citrate lyase in Arabidopsis (2005), Plant Cell, 17, 182-203.
Organisms: Arabidopsis thaliana
Natural substrates and products: enzyme is a nonredundant source of cytosolic acetyl-CoA
Localisation: cytosol
Variants: decreased enzyme activity by use of antisense RNA, even plants with moderately reduced enzyme activity have a complex, bonsai phenotype with miniaturized organs, smaller cells, aberrant plastid morphology, reduced cuticular wax deposition and hyperaccumulation of starch, anthocyanin, and stress-related mRNAs in vegetative tissue. Exogenous malonate complements phenotype

Li, J.J.; Wang, H.; Tino, J.A.; Robl, J.A.; Herpin, T.F.; Lawrence, R.M.; Biller, S.; Jamil, H.; Ponticiello, R.; Chen, L.; Chu, C.H.; Flynn, N.; Cheng, D.; Zhao, R.; Chen, B.; Schnur, D.; Obermeier, M.T.; Sasseville, V.; Padmanabha, R.; Pike, K.; Harrity, T. 2-Hydroxy-N-arylbenzenesulfonamides as ATP-citrate lyase inhibitors (2007), Bioorg. Med. Chem. Lett., 17, 3208-3211.
Organisms: Homo sapiens, Mus musculus
Protein: recombinant enzyme [Homo sapiens]
Inhibitors (-): (1S,2S)-1,2-dihydroxypropane-1,2,3-tricarboxylic acid (50% inhibition at 0.00015 mM) [Homo sapiens]; (2E)-3-phenylprop-2-en-1-yl 2-[[(3,5-dichloro-2-hydroxyphenyl)sulfonyl]amino]benzoate (50% inhibition at 0.00034 mM) [Homo sapiens]; (2R)-2-[(2S)-8-(3,5-dichlorophenyl)-2-hydroxyoctyl]-2-hydroxysuccinic acid (50% inhibition at 0.0021 mM) [Homo sapiens]; 3,5-dichloro-2-hydroxy-N-(4-methoxybiphenyl-3-yl)benzenesulfonamide (50% inhibition of enzyme at 0.00013 mM, 50% inhibition of total lipid synthesis in HepG-2 cells at 0.008 mM, no cytotoxicity up to 0.05 mM) [Homo sapiens]; 3,5-dichloro-2-hydroxy-N-(4-methoxybiphenyl-3-yl)benzenesulfonamide (shows an oral availability of 55%, but a half-life of only 2.1 h. After 20 days of treatment, there is a modest lowering of both plasma cholesterol and triglycerides in high-fat fed mice) [Mus musculus]; 3,5-dichloro-N-(2,4,6-triphenyl-phenyl)-2-hydroxybenzenesulfonamide (50% inhibition at 0.00019 mM) [Homo sapiens]; 3,5-dichloro-N-(3,5-di-tert-butylphenyl)-2-hydroxybenzenesulfonamide (50% inhibition at 0.0011 mM) [Homo sapiens]; 5-methyl-2-(1-methylethyl)cyclohexyl 2-[[(3,5-dichloro-2-hydroxyphenyl)sulfonyl]amino]benzoate (50% inhibition at 0.00037 mM) [Homo sapiens]
Application: medicine (3,5-dichloro-2-hydroxy-N-(4-methoxybiphenyl-3-yl)benzenesulfonamide is a cell-permeable inhibitor with modest potency. It shows an oral availability of 55%, but a half-life of only 2.1 h. After 20 days of treatment, there is a modest lowering of both plasma cholesterol and triglycerides in high-fat fed mice) [Mus musculus]

Hatzivassiliou, G.; Zhao, F.; Bauer, D.E.; Andreadis, C.; Shaw, A.N.; Dhanak, D.; Hingorani, S.R.; Tuveson, D.A.; Thompson, C.B. ATP citrate lyase inhibition can suppress tumor cell growth (2005), Cancer Cell, 8, 311-321.
Organisms: Homo sapiens, Mus musculus
Inhibitors (-): SB-204990 [Homo sapiens, Mus musculus]
Source tissue: A-549 cell [Homo sapiens]; K-562 cell [Homo sapiens]; PC-3 cell [Homo sapiens]; SKOV-3 cell [Homo sapiens]
Application: medicine (ATP citrate synthase inhibition by RNAi or the chemical SB-204990 limits in vitro proliferation and survival of tumor cells displaying aerobic glycolysis) [Homo sapiens]; medicine (ATP citrate synthase inhibition by RNAi or the chemical SB-204990 limits in vitro proliferation and survival of tumor cells displaying aerobic glycolysis. The same treatments also reduce in vivo tumor growth and induce differentiation) [Mus musculus]

Kim, W.; Tabita, F.R. Both subunits of ATP-citrate lyase from Chlorobium tepidum contribute to catalytic activity (2006), J. Bacteriol., 188, 6544-6552.
Organisms: Chlorobaculum tepidum
Protein: recombinant enzyme
Variants: expression of holo-ATP citrate synthase as well as its two individual subunits in Escherichia coli. Purified recombinant subunits are able to reconstitute the holo-enzyme in vitro, with activity levels similar to that of recombinant holo-enzyme prepared from coexpressed genes. Residues of each subunit contribute to different aspects of the catalytic mechanism, so both proteins contribute to the active site

Bauer, D.E.; Hatzivassiliou, G.; Zhao, F.; Andreadis, C.; Thompson, C.B. ATP citrate lyase is an important component of cell growth and transformation (2005), Oncogene, 24, 6314-6322.
Organisms: Mus musculus
Source tissue: FL5.12 cell
Variants: enzyme knockout mutant leads to a significant impairment of glucose-dependent lipid synthesis and an elevation of mitochondrial membrane potential. Cells lacking ATP citrate synthase display decreased cytokine-stimulated cell proliferation. In contrast, these cells resist cell death induced by either cytokine or glucose withdrawal. The mutation significantly impairs Akt-mediated tumorigenesis in vivo
Application: medicine (stable knockdown of ATP citrate synthase significantly impairs Akt-mediated tumorigenesis in vivo)

MacDonald, M.J.; Hasan, N.M.; Longacre, M.J. Studies with leucine, beta -hydroxybutyrate and ATP citrate lyase-deficient beta cells support the acetoacetate pathway of insulin secretion (2008), Biochim. Biophys. Acta, 1780, 966-972.
Organisms: Rattus norvegicus
Source tissue: INS-1 cell (ATP citrate lyase-deficient INS-1 cells, which are unable to convert citrate into cytosolic acetyl-CoA, insulin release by 2-aminobicyclo[2,2,1]heptane-2-carboxylic acid is decreased and adding beta-hydroxybutyrate or alpha-ketoisocaproate, which increases mitochondrial acetoacetate, normalizes 2-aminobicyclo[2,2,1]heptane-2-carboxylic acid-induced insulin release)

Voordeckers, J.W.; Do, M.H.; Huegler, M.; Ko, V.; Sievert, S.M.; Vetriani, C. Culture dependent and independent analyses of 16S rRNA and ATP citrate lyase genes: a comparison of microbial communities from different black smoker chimneys on the Mid-Atlantic Ridge (2008), Extremophiles, 12, 627-640.
Organisms: Balnearium lithotrophicum, Caminibacter hydrogeniphilus, Caminibacter mediatlanticus, Caminibacter profundus, Caminibacter sp., Caminibacter sp. TB-1, Candidatus Arcobacter sulfidicus, Chlorobium limicola, Desulfurobacterium crinifex, Desulfurobacterium thermolithotrophum, Hydrogenimonas thermophila, Lebetimonas acidiphila, Nautilia sp., Nitratifractor salsuginis, Persephonella marina, Sulfurihydrogenibium subterraneum, Sulfurimonas autotrophica, Sulfurimonas denitrificans, Sulfurovum lithotrophicum, Thermovibrio ruber, Thioreductor micantisoli
Protein: culture dependent and independent analyses of 16S rRNA and ATP citrate lyase genes: a comparison of microbial communities from different black smoker chimneys on the Mid-Atlantic Ridge. Comparative analyses of the ATP citrate lyase encoding genes from natural microbial communities suggest that Epsilonproteobacteria are the dominant primary producers using the reverse TCA cycle at Rainbow, while Aquificales of the genera Desulfurobacterium and Persephonella are prevalent in the Broken Spur chimney [Balnearium lithotrophicum, Caminibacter hydrogeniphilus, Caminibacter mediatlanticus, Caminibacter profundus, Caminibacter sp., Caminibacter sp. TB-1, Candidatus Arcobacter sulfidicus, Chlorobium limicola, Desulfurobacterium crinifex, Desulfurobacterium thermolithotrophum, Hydrogenimonas thermophila, Lebetimonas acidiphila, Nautilia sp., Nitratifractor salsuginis, Persephonella marina, Sulfurihydrogenibium subterraneum, Sulfurimonas autotrophica, Sulfurimonas denitrificans, Sulfurovum lithotrophicum, Thermovibrio ruber, Thioreductor micantisoli]

Chavez-Cabrera, C.; Flores-Bustamante, Z.R.; Marsch, R.; Montes, M.d.e.l..C.; Sanchez, S.; Cancino-Diaz, J.C.; Flores-Cotera, L.B. ATP-citrate lyase activity and carotenoid production in batch cultures of Phaffia rhodozyma under nitrogen-limited and nonlimited conditions (2010), Appl. Microbiol. Biotechnol., 85, 1953-1960.
Organisms: Phaffia rhodozyma, Phaffia rhodozyma NRRL Y-10922
Expression: up-regulated (enzyme activity increases with dissolved oxygen and upon ammonium depletion in an ammonium-limited culture) [Phaffia rhodozyma]
Localisation: cytoplasm [Phaffia rhodozyma]
Names used: ACL [Phaffia rhodozyma]; ATP-citrate lyase [Phaffia rhodozyma]

Migita, T.; Narita, T.; Nomura, K.; Miyagi, E.; Inazuka, F.; Matsuura, M.; Ushijima, M.; Mashima, T.; Seimiya, H.; Satoh, Y.; Okumura, S.; Nakagawa, K.; Ishikawa, Y. ATP citrate lyase: activation and therapeutic implications in non-small cell lung cancer (2008), Cancer Res., 68, 8547-8554.
Organisms: Homo sapiens
Function: metabolism (involved in lung cancer pathogenesis)
Source tissue: lung adenocarcinoma cell line
Post-translational modification: phosphoprotein
Names used: ATP citrate lyase

Wang, Q.; Jiang, L.; Wang, J.; Li, S.; Yu, Y.; You, J.; Zeng, R.; Gao, X.; Rui, L.; Li, W.; Liu, Y. Abrogation of hepatic ATP-citrate lyase protects against fatty liver and ameliorates hyperglycemia in leptin receptor-deficient mice (2009), Hepatology, 49, 1166-1175.
Organisms: Mus musculus
Source tissue: liver
Names used: ATP-citrate lyase

Beckner, M.E.; Fellows-Mayle, W.; Zhang, Z.; Agostino, N.R.; Kant, J.A.; Day, B.W.; Pollack, I.F. Identification of ATP citrate lyase as a positive regulator of glycolytic function in glioblastomas (2009), Int. J. Cancer, 126, 2282-2295.
Organisms: Homo sapiens
Protein: ACLY (P53396)
Substrates and products: ATP + citrate + CoA -> ADP + phosphate + acetyl-CoA + oxaloacetate
Inhibitors (-): Hydroxycitrate; radiciol
Function: malfunction (inhibition of the enzyme suppresses in vitro glioblastoma cell migration, clonogenicity and brain invasion under glycolytic conditions and enhances the suppressive effects of a Met inhibitor on cell migration); physiological function (ATP citrate lyase is a positive regulator of glycolytic function in glioblastomas)
Expression: up-regulated (there are about 3fold increased levels of the enzyme in glioblastoma pseudopodia compared to unmigrated cells)
Source tissue: glioblastoma cell; LN-229 cell; U-87MG cell
Subunits: x * 125000, SDS-PAGE; x * 120608, calculated, identified by mass spectrometry
Molecular weight: 120608 Da (x * 120608, calculated, identified by mass spectrometry); 125000 Da (x * 125000, SDS-PAGE)
Names used: ACLY; ATP citrate lyase isoform 2

Meijer, S.; Nielsen, M.L.; Olsson, L.; Nielsen, J. Gene deletion of cytosolic ATP: citrate lyase leads to altered organic acid production in Aspergillus niger (2009), J. Ind. Microbiol. Biotechnol., 36, 1275-1280.
Organisms: Aspergillus niger
Localisation: cytosol
Names used: ATP:citrate lyase

Ma, Z.; Chu, C.; Cheng, D. A novel direct homogeneous assay for ATP citrate lyase (2009), J. Lipid Res., 50, 2131-2135.
Organisms: Homo sapiens
Substrates and products: citrate + CoA + ATP -> acetyl-CoA + oxaloacetate + ADP + phosphate
Metals and ions: Mg2+
Inhibitors (-): BMS-303141; Hydroxycitrate (competitive); SB-201076
Ki: 0.00015 mM for Hydroxycitrate
IC50: 0.00094 mM for BMS-303141
KM: 0.004 mM for CoA (direct assay); 0.014 mM for CoA (coupled assay); 0.047 mM for ATP (direct assay); 0.0738 mM for citrate (direct assay); 0.098 mM for citrate (coupled assay); 0.12 mM for ATP (coupled assay)
Cloning: expressed in Baculovirus Bac-N-Blue expression system
Purification: ammonium sulfate precipitation, ion exchange chromatography (DEAE), gel filtration
Names used: ATP citrate lyase

Wellen, K.; Hatzivassiliou, G.; Sachdeva, U.; Bui, T.; Cross, J.; Thompson, C. ATP-citrate lyase links cellular metabolism to histone acetylation (2009), Science, 324, 1076-1080.
Organisms: Homo sapiens
Cloning: myc-tagged version expressed in different cell lines
Names used: ATP-citrate lyase

Sun, T.; Hayakawa, K.; Fraser, M.E. ADP-Mg2+ bound to the ATP-grasp domain of ATP-citrate lyase (2011), Acta Crystallogr. Sect. F, 67, 1168-1172.
Organisms: Homo sapiens
Protein: ACLY (P53396)
Substrates and products: ATP + citrate + CoA => ADP + phosphate + acetyl-CoA + oxaloacetate
Metals and ions: Mg2+ (required)
Inhibitors (-): Tartrate
Localisation: cytoplasm
Crystal structure: tartrate and ADP-Mg2+ bound N-terminal portion of the enzyme containing residues 1-817, hanging drop vapor diffusion method, using 12.5% (w/v) polyethylene glycol 3350, 125 mM sodium tartrate, 100 mM Tris-HCl (pH 8.2)
Purification: immobilized metal-ion affinity chromatography
Names used: ACLY; ATP-citrate lyase

Abdul Hamid, A.; Mokhtar, N.; Taha, E.; Omar, O.; Yusoff, W. The role of ATP citrate lyase, malic enzyme and fatty acid synthase in the regulation of lipid accumulation in Cunninghamella sp. 2A1 (2011), Ann. Microbiol., 61, 463-468.
Organisms: Cunninghamella sp., Cunninghamella sp. 2A1
Substrates and products: ATP + citrate + CoA -> ADP + phosphate + acetyl-CoA + oxaloacetate [Cunninghamella sp., Cunninghamella sp. 2A1]
Expression: down-regulated (48 h after exhaustion of nitrogen in the culture, the enzyme shows marked decrease (84%) in activity. The enzyme activity decreases in a time period of 20-100 h during lipid accumulation) [Cunninghamella sp.]; up-regulated (the enzyme activity increases in the first 20 h during lipid accumulation) [Cunninghamella sp.]
Localisation: cytosol [Cunninghamella sp.]
Names used: ACL [Cunninghamella sp.]

Chypre, M.; Zaidi, N.; Smans, K. ATP-citrate lyase: a mini-review (2012), Biochem. Biophys. Res. Commun., 422, 1-4.
Organisms: Homo sapiens, Mus musculus
Natural substrates and products: ATP + citrate + CoA => acetyl-CoA + oxaloacetate + ADP + phosphate [Mus musculus, Homo sapiens]
Inhibitors (-): (+)-2,2-difluorocitrate [Homo sapiens, Mus musculus]; (-)-2,2-difluorocitrate [Homo sapiens, Mus musculus]; (-)-Hydroxycitrate (potent inhibitor) [Homo sapiens, Mus musculus]; radicicol (noncompetitive inhibitor) [Homo sapiens, Mus musculus]; SB-204990 [Homo sapiens, Mus musculus]
Function: malfunction (overexpression of the enzyme is observed in nonalcoholic fatty liver disease. Increased enzyme activity is associated with hypocituria, nonalcoholic fatty liver disease, and tumor cell growth. Decreased enzyme activity is associated with type 2 diabetes. ACLY knockdown or inhibition leads to a decrease in glucose-induced insulin secretion) [Homo sapiens]; metabolism (the enzyme is involved in citrate metabolism) [Mus musculus, Homo sapiens]; physiological function (the enzyme is essentially required for embryonic development. Increased enzyme activity is found in the fetal development of the brain) [Mus musculus]
Expression: up-regulated (sterol regulatory element binding protein-1 up-regulates the enzyme at mRNA level via Akt signaling) [Mus musculus, Homo sapiens]
Localisation: cytosol [Mus musculus, Homo sapiens]; endoplasmic reticulum [Mus musculus, Homo sapiens]
Source tissue: brain (low expression) [Mus musculus, Homo sapiens]; colonic adenocarcinoma cell [Homo sapiens]; glioblastoma cell [Homo sapiens]; heart (low expression) [Mus musculus, Homo sapiens]; liver (high expression) [Mus musculus, Homo sapiens]; MEF cell [Mus musculus]; muscle (low expression) [Mus musculus, Homo sapiens]; pro-B-lymphocyte [Mus musculus]; small intestine (low expression) [Mus musculus, Homo sapiens]; white adipose tissue (high expression) [Mus musculus, Homo sapiens]
Post-translational modification: phosphoprotein (phosphorylation of the enzyme at Thr446, Ser450 and Ser454 is enhanced by glucagon, insulin, vasopressin and transforming growth factor beta1) [Homo sapiens]
Subunits: homotetramer [Mus musculus, Homo sapiens]
Crystal structure: in the presence of tartrate, ATP and magnesium ions [Homo sapiens]
Names used: ACLY [Mus musculus, Homo sapiens]; ATP-citrate lyase [Mus musculus, Homo sapiens]

Fan, F.; Williams, H.J.; Boyer, J.G.; Graham, T.L.; Zhao, H.; Lehr, R.; Qi, H.; Schwartz, B.; Raushel, F.M.; Meek, T.D. On the catalytic mechanism of human ATP citrate lyase (2012), Biochemistry, 51, 5198-5211.
Organisms: Homo sapiens
Substrates and products: ATP + citrate + CoA <=> ADP + phosphate + acetyl-CoA + oxaloacetate
Metals and ions: Mg2+ (required)
Inhibitors (-): diethyldicarbonate (the addition of 0.5 mM ATP in the preincubation reaction mixture provided complete protection of enzyme activity from inactivation by diethyldicarbonate)
kcat/KM: 19 mM-1 s-1 for ATP (wild type enzyme, average value, in 50 mM Tris, 10 mM MgCl2, and 2 mM dithiothreitol (pH 8.0), at 22°C); 230 mM-1 s-1 for citrate (wild type enzyme, average value, in 50 mM Tris, 10 mM MgCl2, and 2 mM dithiothreitol (pH 8.0), at 22°C); 240 mM-1 s-1 for CoA (wild type enzyme, average value, in 50 mM Tris, 10 mM MgCl2, and 2 mM dithiothreitol (pH 8.0), at 22°C)
Variants: H760A (the turnover number of the mutant is similar to that of wild type in the absence of citrate and CoA, yet significantly less than that of wild type enzyme in the presence of both citrate and CoA)
Subunits: homotetramer (4 * 110000, SDS-PAGE)
Molecular weight: 110000 Da (4 * 110000, SDS-PAGE)
Cloning: expressed in Sf9 cells using a a baculovirus expression system
Purification: Superose 12 gel filtration
Names used: ACL

Hynes, M.; Murray, S. ATP-citrate lyase is required for production of cytosolic acetyl coenzyme A and development in Aspergillus nidulans (2010), Eukaryot. Cell, 9, 1039-1048.
Organisms: Aspergillus nidulans, Aspergillus nidulans 54
Protein: ANIA_02436 (Q5BAJ4), ANIA_02435 (Q5BAJ5) (subunits; synonym Aspergillus nidulans) [Aspergillus nidulans, Aspergillus nidulans 54]
Substrates and products: ATP + citrate + CoA -> ADP + phosphate + acetyl-CoA + oxaloacetate [Aspergillus nidulans, Aspergillus nidulans 54]
Function: malfunction (loss of ATP-citrate lyase results in severe developmental effects, with the production of asexual spores (conidia) being greatly reduced and a complete absence of sexual development) [Aspergillus nidulans]; physiological function (ATP-citrate lyase is required for development in Aspergillus nidulans) [Aspergillus nidulans]
Expression: down-regulated (transcription of genes aclA and aclB is repressed by growth on acetate or ethanol) [Aspergillus nidulans]
Subunits: heterohexamer (3 * 70000 + 3 * 55000) [Aspergillus nidulans]
Molecular weight: 55000 Da (3 * 70000 + 3 * 55000) [Aspergillus nidulans]; 70000 Da (3 * 70000 + 3 * 55000) [Aspergillus nidulans]
Names used: ATP-citrate lyase [Aspergillus nidulans]

Son, H.; Lee, J.; Park, A.R.; Lee, Y.W. ATP citrate lyase is required for normal sexual and asexual development in Gibberella zeae (2011), Fungal Genet. Biol., 48, 408-417.
Organisms: Fusarium graminearum, Fusarium graminearum GZ3639
Protein: anamorph Fusarium graminearum [Fusarium graminearum, Fusarium graminearum GZ3639]
Substrates and products: ATP + citrate + CoA -> ADP + phosphate + acetyl-CoA + oxaloacetate [Fusarium graminearum, Fusarium graminearum GZ3639]
Function: malfunction (deletion of the enzyme results in a complete loss of self and female fertility as well as a reduction in asexual reproduction, virulence, and trichothecene production. Although lipid synthesis is not affected by enzyme deletion, histone acetylation is dramatically reduced in the enzyme deletion mutants during sexual development) [Fusarium graminearum]; physiological function (ATP citrate lyase is required for normal sexual and asexual development in Gibberella zeae) [Fusarium graminearum]
Localisation: cytosol (isoforms ACL1 and ACL2 mostly localize in the cytosol of hyphae and ascospores while they localize in both the nuclei and cytosol of conidia) [Fusarium graminearum]; nucleus (isoforms ACL1 and ACL2 mostly localize in the cytosol of hyphae and ascospores while they localize in both the nuclei and cytosol of conidia) [Fusarium graminearum]
Source tissue: ascospore [Fusarium graminearum]; conidium [Fusarium graminearum]; hypha [Fusarium graminearum]; mycelium [Fusarium graminearum]
Names used: ACL [Fusarium graminearum]; ACL1 (isoform) [Fusarium graminearum]; ACL2 (isoform) [Fusarium graminearum]; adenosine triphosphate citrate lyase [Fusarium graminearum]

Sun, T.; Hayakawa, K.; Bateman, K.S.; Fraser, M.E. Identification of the citrate-binding site of human ATP-citrate lyase using X-ray crystallography (2010), J. Biol. Chem., 285, 27418-27428.
Organisms: Homo sapiens
Protein: ACLY (P53396)
Substrates and products: ATP + citrate + CoA -> ADP + phosphate + acetyl-CoA + oxaloacetate
Inhibitors (-): Tartrate
Localisation: cytoplasm
Crystal structure: in complex with citrate or tartrate, hanging drop vapor diffusion method, using either 12.5% (w/v) PEG 3350, 100 mM sodium tartrate, 100 mM Tris-HCl (pH 7.0) for the native protein or 10% PEG 3350, 75 mM potassium citrate, 100 mM Tris-HCl (pH 7.0) for the selenomethionyl protein
Cloning: expressed in Escherichia coli BL21(DE3) cells
Purification: Ni-NTA agarose column chromatography, Q-Sepharose column chromatography and DEAE-Sephacel gel filtration
Names used: ACLY; ATP-citrate lyase

Zaidi, N.; Royaux, I.; Swinnen, J.V.; Smans, K. ATP citrate lyase knockdown induces growth arrest and apoptosis through different cell- and environment-dependent mechanisms (2012), Mol. Cancer Ther., 11, 1925-1935.
Organisms: Homo sapiens
Function: malfunction (ATP citrate lyase knockdown induces proliferation arrest, cell-cycle arrest, and apoptosis in cancer cells and results in elevated expression of acyl-CoA synthetase short-chain family member 2)
Localisation: cytosol
Source tissue: Hep-G2 cell; HOP-62 cell; PC-3M cell
Names used: ACLY; ATP-citrate lyase

Infantino, V.; Iacobazzi, V.; Palmieri, F.; Menga, A. ATP-citrate lyase is essential for macrophage inflammatory response (2013), Biochem. Biophys. Res. Commun., 440, 105-111.
Organisms: Homo sapiens
Natural substrates and products: ADP + phosphate + acetyl-CoA + oxaloacetate -> ATP + citrate + CoA
Function: malfunction (enzyme activity inhibition as well as gene silencing lead to reduced nitric oxide, reactive oxygen species and prostaglandin E2 inflammatory mediators); physiological function (the enzyme is essential for macrophage inflammatory response)
Expression: up-regulated (enzyme mRNA and protein levels markedly (about 2.5fold) and quickly increase in activated macrophages. Tumour necrosis factor alpha and interferon gamma upregulate enzyme gene expression)
Source tissue: macrophage; U-937 cell
Names used: ACLY; ATP-citrate lyase

Tajima, A.; Murai, N.; Murakami, Y.; Iwamoto, T.; Migita, T.; Matsufuji, S. Polyamine regulating protein antizyme binds to ATP citrate lyase to accelerate acetyl-CoA production in cancer cells (2016), Biochem. Biophys. Res. Commun., 471, 646-651.
Organisms: Homo sapiens
Natural substrates and products: ADP + phosphate + acetyl-CoA + oxaloacetate -> ATP + citrate + CoA
Activators (+): antizyme (antizyme 1 and 2 activate the enzyme through protein-protein interaction)
Localisation: cytosol
Source tissue: A-549 cell; LNCaP cell
Cloning: expressed in 293-F cells
Names used: ACLY; ATP citrate lyase

Dulermo, T.; Lazar, Z.; Dulermo, R.; Rakicka, M.; Haddouche, R.; Nicaud, J.M. Analysis of ATP-citrate lyase and malic enzyme mutants of Yarrowia lipolytica points out the importance of mannitol metabolism in fatty acid synthesis (2015), Biochim. Biophys. Acta, 1851, 1107-1117.
Organisms: Yarrowia lipolytica
Natural substrates and products: ADP + phosphate + acetyl-CoA + oxaloacetate -> ATP + citrate + CoA
Function: malfunction (enzyme inactivation decreases fatty acid synthesis by 60 to 80%); metabolism (the enzyme plays an essential role in fatty acid synthesis)
Localisation: cytosol
Names used: ACL; ATP-citrate lyase

Das, S.; Morvan, F.; Jourde, B.; Meier, V.; Kahle, P.; Brebbia, P.; Toussaint, G.; Glass, D.J.; Fornaro, M. ATP citrate lyase improves mitochondrial function in skeletal muscle (2015), Cell Metab., 21, 868-876.
Organisms: Mus musculus
Natural substrates and products: ADP + phosphate + acetyl-CoA + oxaloacetate -> ATP + citrate + CoA
Activators (+): insulin growth factor 1 (induces enzyme activation in an AKT-dependent fashion)
Function: physiological function (the enzyme regulates mitochondrial function and cardiolipin synthesis and content in skeletal muscle)
Localisation: cytosol
Source tissue: skeletal muscle
Post-translational modification: phosphoprotein
Names used: ACL; ATP citrate lyase

Lee, J.H.; Jang, H.; Lee, S.M.; Lee, J.E.; Choi, J.; Kim, T.W.; Cho, E.J.; Youn, H.D. ATP-citrate lyase regulates cellular senescence via an AMPK- and p53-dependent pathway (2015), FEBS J., 282, 361-371.
Organisms: Homo sapiens
Natural substrates and products: ADP + phosphate + acetyl-CoA + oxaloacetate -> ATP + citrate + CoA
Function: malfunction (enzyme knockdown triggers cellular senescence and activation of tumor suppressor p53); physiological function (the enzyme regulates cellular senescence via an AMPK- and p53-dependent pathway)
Localisation: cytosol
Source tissue: dermal fibroblast; HCT-116 cell
Cloning: expressed in Escherichia coli DH5alpha cells
Purification: glutathione Sepharose bead chromatography
Names used: ACLY; ATP-citrate lyase